MNXR116107: palmitoleoyl ACP-dependent acyltransferase

Reaction: alpha-Kdo-(2->4)-alpha-Kdo-(2->6)-lipid IVA (E. coli) + O-(S-9Z-hexadecenoylpantetheine-4'-phosphoryl)-L-serine residue = (9Z)-hexadecenoyl-(Kdo)2-lipid IVA (E. coli) + a soluble [acyl-carrier protein]
Mass and charge balanced.
Compounds:
- alpha-Kdo-(2->4)-alpha-Kdo-(2->6)-lipid IVA (E. coli) (MNXM1104740; chebi:60365), C84H148N2O37P2, charge -6, SMILES CCCCCCCCCCC[C@@H](O)CC(=O)N[C@H]1[C@H](OC[C@H]2O[C@H](OP(=O)([O-])[O-])[C@H](NC(=O)C[C@H](O)CCCCCCCCCCC)[C@@H](OC(=O)C[C@H](O)CCCCCCCCCCC)[C@@H]2O)O[C@H](CO[C@]2(C(=O)[O-])C[C@@H](O[C@]3(C(=O)[O-])C[C@@H](O)[C@@H](O)[C@@H]([C@H](O)CO)O3)[C@@H](O)[C@@H]([C@H](O)CO)O2)[C@@H](OP(=O)([O-])[O-])[C@@H]1OC(=O)C[C@H](O)CCCCCCCCCCC
- O-(S-9Z-hexadecenoylpantetheine-4'-phosphoryl)-L-serine residue (MNXM5881; chebi:83989), C30H53N3O9PS*2, charge -1, SMILES [*]N[C@@H](COP(=O)([O-])OCC(C)(C)[C@@H](O)C(=O)NCCC(=O)NCCSC(=O)CCCCCCC/C=C\CCCCCC)C([*])=O
- (9Z)-hexadecenoyl-(Kdo)2-lipid IVA (E. coli) (MNXM5385; chebi:61520), C100H176N2O38P2, charge -6, SMILES CCCCCC/C=C\CCCCCCCC(=O)O[C@H](CCCCCCCCCCC)CC(=O)N[C@H]1[C@H](OC[C@H]2O[C@H](OP(=O)([O-])[O-])[C@H](NC(=O)C[C@H](O)CCCCCCCCCCC)[C@@H](OC(=O)C[C@H](O)CCCCCCCCCCC)[C@@H]2O)O[C@H](CO[C@]2(C(=O)[O-])C[C@@H](O[C@]3(C(=O)[O-])C[C@@H](O)[C@@H](O)[C@@H]([C@H](O)CO)O3)[C@@H](O)[C@@H]([C@H](O)CO)O2)[C@@H](OP(=O)([O-])[O-])[C@@H]1OC(=O)C[C@H](O)CCCCCCCCCCC
- a soluble [acyl-carrier protein] (MNXM740695; metacycM:ACP), C14H25N3O8PS*2, charge -1, SMILES [*]N[C@@H](COP(=O)([O-])OCC(C)(C)[C@@H](O)C(=O)NCCC(=O)NCCS)C([*])=O
EC numbers: 2.3.1.242 (Kdo2-lipid IVA palmitoleoyltransferase)

The same reaction in each source database:
- MetaCyc PALMITOTRANS-RXN (palmitoleoyl ACP-dependent acyltransferase): a palmitoleoyl-[acp] + alpha-Kdo-(2->4)-alpha-Kdo-(2->6)-lipid IVA (E. coli) => Kdo2-(palmitoleoyl)-lipid IVA + a soluble [acyl-carrier protein]
